Geraniol degradation (pathway)

ModelSEED model template for Gram-negative bacteria, version 7. Each reaction is followed by the functional roles that bring it into a model.

3-Hydroxy-3-(4-methylpent-3-en-1-yl)glutaryl-CoA <=> H2O + Isohexenyl-glutaconyl-CoA (rxn02496; conditional)
ATP + H2CO3 + Geranoyl-CoA => ADP + Phosphate + H+ + Isohexenyl-glutaconyl-CoA (rxn02497; conditional)
  requires: DNA ligase (ATP) (EC 6.5.1.1)
NADP + Geraniol <=> NADPH + H+ + Geranial (rxn02557; conditional)
H2O + NAD + Geranial <=> NADH + 2 H+ + Geranic acid (rxn07875; conditional)
NADP + Nerol <=> NADPH + H+ + Neral (rxn07872; conditional)
Neral <=> Geranial (rxn07888; gapfilling)
NADP + beta-Citronellol <=> NADPH + H+ + (R)-(+)-Citronellal (rxn07873; conditional)
H2O + NAD + (R)-(+)-Citronellal <=> NADH + 2 H+ + Citronellate (rxn07876; conditional)
ATP + CoA + Citronellate => PPi + AMP + Citronellyl-CoA (rxn07877; conditional)
NADP + (-)-Citronellol <=> NADPH + H+ + (S)-(-)-Citronellal (rxn07874; conditional)
H2O + NAD + (S)-(-)-Citronellal <=> NADH + 2 H+ + Citronellate (rxn07885; conditional)
3-Hydroxy-3-(4-methylpent-3-en-1-yl)glutaryl-CoA <=> Acetate + 7-Methyl-3-oxo-6-octenoyl-CoA (rxn07879; conditional)
  requires: Hydroxymethylglutaryl-CoA lyase (EC 4.1.3.4)
CoA + 7-Methyl-3-oxo-6-octenoyl-CoA <=> Acetyl-CoA + 5-Methylhex-4-enoyl-CoA (rxn07880; conditional)
CoA + 5-Methyl-3-oxo-4-hexenoyl-CoA <=> Acetyl-CoA + H+ + Dimethylacryloyl-CoA (rxn07884; conditional)
FAD + H+ + 5-Methylhex-4-enoyl-CoA <=> FADH2 + (2E)-5-Methylhexa-2,4-dienoyl-CoA (rxn07881; conditional)
H2O + (2E)-5-Methylhexa-2,4-dienoyl-CoA <=> 3-Hydroxy-5-methylhex-4-enoyl-CoA (rxn07882; conditional)
NAD + 3-Hydroxy-5-methylhex-4-enoyl-CoA <=> NADH + H+ + 5-Methyl-3-oxo-4-hexenoyl-CoA (rxn07883; conditional)
CoA + 2 H+ + Geranic acid <=> H2O + trans-Geranyl-CoA (rxn07886; conditional)
trans-Geranyl-CoA <=> Geranoyl-CoA (rxn07887; conditional)